MNXR109536: gamma-pentachlorocyclohexene chloride-lyase

Reaction: H(+) (MNXM1) + (3R,6R)-1,3,4,6-tetrachlorocyclohexa-1,4-diene (MNXM733888) + chloride (MNXM735978) = (3R,4S,5S,6R)-pentachlorocyclohexene (MNXM5995)
Mass and charge balanced.
Compounds:
- H(+) (MNXM1; mnx:PROTON), H, charge 1, SMILES [H+]
- (3R,6R)-1,3,4,6-tetrachlorocyclohexa-1,4-diene (MNXM733888; chebi:18904), C6H4Cl4, charge 0, SMILES ClC1=C[C@@H](Cl)C(Cl)=C[C@H]1Cl
- chloride (MNXM735978; chebi:17996), Cl, charge -1, SMILES [Cl-]
- (3R,4S,5S,6R)-pentachlorocyclohexene (MNXM5995; chebi:10576), C6H5Cl5, charge 0, SMILES ClC1=C[C@@H](Cl)[C@H](Cl)[C@H](Cl)[C@H]1Cl
EC numbers: 4.5.1; 4.5.1.-

The same reaction in each source database:
- KEGG R05387 (gamma-pentachlorocyclohexene chloride-lyase): gamma-Pentachlorocyclohexene <=> 1,3,4,6-Tetrachloro-1,4-cyclohexadiene + Hydrochloric acid
- MetaCyc LINA2-RXN: gamma-pentachlorocyclohexene => H+ + (3R,6R)-1,3,4,6-tetrachlorocyclohexa-1,4-diene + chloride
- Rhea 12152: (3R,4S,5S,6R)-pentachlorocyclohexene = (3R,6R)-1,3,4,6-tetrachlorocyclohexa-1,4-diene + chloride + H(+)
- ModelSEED rxn03688 (gamma-pentachlorocyclohexene chloride-lyase; R05387; gamma-Pentachlorocyclohexene chloride-lyase): gamma-Pentachlorocyclohexene = H+ + Cl- + 1,3,4,6-Tetrachloro-1,4-cyclohexadiene
- ModelSEED rxn20037 (LINA2-RXN.p; gamma-Pentachlorocyclohexene chloride-lyase; gamma-pentachlorocyclohexene chloride-lyase): gamma-Pentachlorocyclohexene = H+ + Cl- + 1,3,4,6-Tetrachloro-1,4-cyclohexadiene
